Pathway: IMP biosynthesis via de novo pathway
Organism: Prochlorococcus marinus (strain MIT 9313)

Class: Purine metabolism

Sub-pathway: 5-amino-1-(5-phospho-D-ribosyl)imidazole-4-carboxamide from 5-amino-1-(5-phospho-D-ribosyl)imidazole-4-carboxylate
Step 1 of 2: Phosphoribosylaminoimidazole-succinocarboxamide synthase, gene purC (PMT_1414), UniProt Q7V5X1, EC 6.3.2.6
  5-amino-1-(5-phospho-D-ribosyl)imidazole-4-carboxylate + L-aspartate + ATP = (2S)-2-[5-amino-1-(5-phospho-beta-D-ribosyl)imidazole-4-carboxamido]succinate + ADP + phosphate + 2 H(+) [RHEA:22628]
  Evidence for the pathway: by sequence model

Sub-pathway: 5-formamido-1-(5-phospho-D-ribosyl)imidazole-4-carboxamide from 5-amino-1-(5-phospho-D-ribosyl)imidazole-4-carboxamide (10-formyl THF route)
Step 1 of 1: Bifunctional purine biosynthesis protein PurH, gene purH (PMT_1857), UniProt Q7TUM7, EC 2.1.2.3, 3.5.4.10
  (6R)-10-formyltetrahydrofolate + 5-amino-1-(5-phospho-beta-D-ribosyl)imidazole-4-carboxamide = 5-formamido-1-(5-phospho-D-ribosyl)imidazole-4-carboxamide + (6S)-5,6,7,8-tetrahydrofolate [RHEA:22192]
  IMP + H2O = 5-formamido-1-(5-phospho-D-ribosyl)imidazole-4-carboxamide [RHEA:18445]
  Evidence for the pathway: by sequence model

Sub-pathway: IMP from 5-formamido-1-(5-phospho-D-ribosyl)imidazole-4-carboxamide
Step 1 of 1: Bifunctional purine biosynthesis protein PurH, gene purH (PMT_1857), UniProt Q7TUM7, EC 2.1.2.3, 3.5.4.10
  (6R)-10-formyltetrahydrofolate + 5-amino-1-(5-phospho-beta-D-ribosyl)imidazole-4-carboxamide = 5-formamido-1-(5-phospho-D-ribosyl)imidazole-4-carboxamide + (6S)-5,6,7,8-tetrahydrofolate [RHEA:22192]
  IMP + H2O = 5-formamido-1-(5-phospho-D-ribosyl)imidazole-4-carboxamide [RHEA:18445]
  Evidence for the pathway: by sequence model

Sub-pathway: N(2)-formyl-N(1)-(5-phospho-D-ribosyl)glycinamide from N(1)-(5-phospho-D-ribosyl)glycinamide (formate route)
Step 1 of 1: Formate-dependent phosphoribosylglycinamide formyltransferase, gene purT (PMT_2267), UniProt Q7V3S4, EC 6.3.1.21
  N(1)-(5-phospho-beta-D-ribosyl)glycinamide + formate + ATP => N(2)-formyl-N(1)-(5-phospho-beta-D-ribosyl)glycinamide + ADP + phosphate + H(+) [RHEA:24829]
  Function: Involved in the de novo purine biosynthesis. Catalyzes the transfer of formate to 5-phospho-ribosyl-glycinamide (GAR), producing 5-phospho-ribosyl-N-formylglycinamide (FGAR). Formate is provided by PurU via hydrolysis of 10-formyl-tetrahydrofolate.
  Evidence for the pathway: by sequence model

Sub-pathway: 5-amino-1-(5-phospho-D-ribosyl)imidazole from N(2)-formyl-N(1)-(5-phospho-D-ribosyl)glycinamide
Step 1 of 2: Phosphoribosylformylglycinamidine synthase subunit PurL, gene purL (PMT_0003), UniProt Q7V9E5, EC 6.3.5.3
  N(2)-formyl-N(1)-(5-phospho-beta-D-ribosyl)glycinamide + L-glutamine + ATP + H2O = 2-formamido-N(1)-(5-O-phospho-beta-D-ribosyl)acetamidine + L-glutamate + ADP + phosphate + H(+) [RHEA:17129]
  Location: Cytoplasm
  Function: Part of the phosphoribosylformylglycinamidine synthase complex involved in the purines biosynthetic pathway. Catalyzes the ATP-dependent conversion of formylglycinamide ribonucleotide (FGAR) and glutamine to yield formylglycinamidine ribonucleotide (FGAM) and glutamate. The FGAM synthase complex is composed of three subunits. PurQ produces an ammonia molecule by converting glutamine to glutamate. PurL transfers the ammonia molecule to FGAR to form FGAM in an ATP-dependent manner. PurS interacts with PurQ and PurL and is thought to assist in the transfer of the ammonia molecule from PurQ to PurL.
  Evidence for the pathway: by sequence model
Step 1 of 2: Phosphoribosylformylglycinamidine synthase subunit PurQ, gene purQ (PMT_0539), UniProt Q7V834, EC 6.3.5.3, 3.5.1.2
  N(2)-formyl-N(1)-(5-phospho-beta-D-ribosyl)glycinamide + L-glutamine + ATP + H2O = 2-formamido-N(1)-(5-O-phospho-beta-D-ribosyl)acetamidine + L-glutamate + ADP + phosphate + H(+) [RHEA:17129]
  L-glutamine + H2O = L-glutamate + NH4(+) [RHEA:15889]
  Location: Cytoplasm
  Function: Part of the phosphoribosylformylglycinamidine synthase complex involved in the purines biosynthetic pathway. Catalyzes the ATP-dependent conversion of formylglycinamide ribonucleotide (FGAR) and glutamine to yield formylglycinamidine ribonucleotide (FGAM) and glutamate. The FGAM synthase complex is composed of three subunits. PurQ produces an ammonia molecule by converting glutamine to glutamate. PurL transfers the ammonia molecule to FGAR to form FGAM in an ATP-dependent manner. PurS interacts with PurQ and PurL and is thought to assist in the transfer of the ammonia molecule from PurQ to PurL.
  Evidence for the pathway: by sequence model
Step 2 of 2: Phosphoribosylformylglycinamidine cyclo-ligase, gene purM (PMT_1691), UniProt Q7V581, EC 6.3.3.1
  2-formamido-N(1)-(5-O-phospho-beta-D-ribosyl)acetamidine + ATP = 5-amino-1-(5-phospho-beta-D-ribosyl)imidazole + ADP + phosphate + H(+) [RHEA:23032]
  Location: Cytoplasm
  Evidence for the pathway: by sequence model
